MNXR142908: S-glutathionyl-ethacrynic-acid exchange

Reaction: S-glutathionyl-ethacrynic-acid [side 1] = S-glutathionyl-ethacrynic-acid [side 2]
Mass and charge balanced. Transport between compartments.

The same reaction in each source database:
- BiGG EX_HC02201_e (S-glutathionyl-ethacrynic-acid exchange): S-glutathionyl-ethacrynic-acid [model boundary] = S-glutathionyl-ethacrynic-acid [extracellular]
